Signaling events mediated by HDAC Class I
Signed pathway graph from NCI-PID. Organism: Homo sapiens.
Genes (38): CHD3, CHD4, FKBP3, GATA1, GATA2, GATAD2A, GATAD2B, HDAC1, HDAC2, HDAC3, HDAC8, KAT2B, MBD2, MBD3, MBD3L2, MTA2, NCOR1, NFKB1, NFKBIA, NR2C1, PPARG, PRKACA, PRMT5, RBBP4, RBBP7, RELA, SAP18, SAP30, SIN3A, SIN3B, SMAD7, SMG5, SMURF1, STAT3, SUMO1, TFCP2, YY1, ZFPM1

TNF-alpha/TNFR1A activates or gives rise to (+) PPARG; RELA; HDAC3
Cbp/p300 activates or gives rise to (+) YY1; STAT3; RELA
STAT3 (dimer non-phopshorylated) is a complex of STAT3
MBD3L2 activates or gives rise to (+) MBD2; NuRD/MBD3/MBD3L2 Complex
NCOR1 activates or gives rise to (+) PPARG
HDAC Class I activates or gives rise to (+) Histones
Histones activates or gives rise to (+) Histones
Histones promotes (+) positive regulation of chromatin silencing (process)
KAT2B activates or gives rise to (+) YY1
NPC activates or gives rise to (+) Ran/GTP/Exportin 1/HDAC1
HDAC8/hEST1B is a complex of PRKACA, SMG5, HDAC8
HDAC8/hEST1B suppresses (-) nuclear export (process)
SMURF1 activates or gives rise to (+) HDAC1/Smad7
GATA1/Fog1 is a complex of ZFPM1, GATA1
HDAC1 is released or formed from YY1/HDAC1
GATA1/HDAC1 is a complex of HDAC1, GATA1
HDAC1/Smad7 is a complex of SMAD7, HDAC1
HDAC1/Smad7 activates or gives rise to (+) HDAC1/Smad7
HDAC1/Smad7 promotes (+) ubiquitin-dependent protein catabolic process (process)
HDAC3 is released or formed from I kappa B alpha/HDAC3, NF kappa B/RelA/I kappa B alpha
HDAC3 activates or gives rise to (+) RELA
GATA1/HDAC3 is a complex of HDAC3, GATA1
HDAC3/SMRT (N-CoR2) is a complex of SMRT (N-CoR2), HDAC3
HDAC3/SMRT (N-CoR2) activates or gives rise to (+) PPARG
GATA2/HDAC3 is a complex of HDAC3, GATA2
HDAC3/TR2 is a complex of NR2C1, HDAC3
NF kappa B1 p50/RelA is a complex of NFKB1, RELA
STAT3 (dimer non-phopshorylated)/HDAC3 is a complex of HDAC3, STAT3 (dimer non-phopshorylated)
NFKBIA is released or formed from TNF-alpha/TNFR1A, beta TrCP1/SCF ubiquitin ligase complex, I kappa B alpha/HDAC3, NF kappa B/RelA/I kappa B alpha
NFKBIA promotes (+) proteasomal ubiquitin-dependent protein catabolic process (process)
I kappa B alpha/HDAC1 is a complex of HDAC1, NFKBIA
I kappa B alpha/HDAC3 is a complex of NF kappa B1 p50/RelA, HDAC3, NFKBIA
NF kappa B/RelA is a complex of I kappa B alpha/HDAC3, NF kappa B/RelA/I kappa B alpha
NF kappa B/RelA activates or gives rise to (+) NF kappa B/RelA
NF kappa B1 p50/RelA/I kappa B alpha is a complex of NF kappa B1 p50/RelA, HDAC3, NFKBIA
SIN3/HDAC complex is a complex of SAP30, SAP18, SIN3B, SIN3A, HDAC complex
SIN3 complex is a complex of SIN3/HDAC complex
SIN3/HDAC complex/Mad/Max is a complex of Mad/Max, SIN3/HDAC complex
SIN3/HDAC complex/Mad/Max promotes (+) negative regulation of cell growth (process)
SIN3/HDAC complex/NCoR1 is a complex of NCOR1, SIN3/HDAC complex
HDAC complex is a complex of RBBP7, RBBP4, HDAC2, HDAC1, SIN3/HDAC complex
NuRD/MBD3 Complex is a complex of GATAD2B, GATAD2A, CHD4, CHD3, MBD3, MTA2, HDAC complex
NuRD/MBD3 Complex/GATA1/Fog1 is a complex of GATA1/Fog1, NuRD/MBD3 Complex
HDAC2 is released or formed from YY1/HDAC2
FKBP25/HDAC1/HDAC2 is a complex of HDAC2, HDAC1, FKBP3
NuRD Complex is a complex of GATAD2B, GATAD2A, CHD4, CHD3, MBD3, MBD2, MTA2, HDAC complex
NuRD Complex activates or gives rise to (+) MBD2; NuRD/MBD3/MBD3L2 Complex
NuRD/MBD2 Complex (MeCP1) is a complex of GATAD2B, GATAD2A, CHD4, CHD3, MBD2, MTA2, HDAC complex
NuRD/MBD2/PRMT5 Complex is a complex of PRMT5 Complex, NuRD/MBD2 Complex (MeCP1)
NuRD/MBD2/PRMT5 Complex promotes (+) histone deacetylation (process)
Ran/GTP/Exportin 1/HDAC1 is a complex of HDAC1, Ran/GTP/Exportin 1
SUMO1/HDAC1 is a complex of Gam1, NPC/RanGAP1/SUMO1/Ubc9, SUMO1, Ran/GTP/Exportin 1/HDAC1
Ran/GTP/Exportin 1 is a complex of SUMO1, Ran/GTP/Exportin 1/HDAC1
YY1/HDAC1 is a complex of HDAC1, YY1
YY1 is released or formed from YY1/HDAC2, YY1/HDAC1
YY1/HDAC3 is a complex of HDAC3, YY1
YY1/SAP30/HDAC1 is a complex of HDAC1, SAP30, YY1
YY1/LSF is a complex of TFCP2, YY1
YY1/LSF/HDAC1 is a complex of HDAC1, YY1/LSF
YY1/HDAC2 is a complex of HDAC2, YY1